SUPT6H
Organism: Homo sapiens
Identifier: Q7KZ85
Protein name: Transcription elongation factor SPT6

Regulation collected from pathway and interaction resources:
1. ERBB2 (Receptor tyrosine-protein kinase erbB-2) acts on SUPT6H [DOMINO, HINT, PhosphoPoint, SPIKE; PMID 16273093, 22973453]
2. Signalling regulators without a cited paper, each acts on SUPT6H: CDK2 [HPRD, PhosphoSite, iPTMnet, phosphoELM]
3. Phosphorylation at Thr1523 by CDK2 [HPRD, PhosphoSite, phosphoELM]

Intercellular roles and location: intracellular